Regulon: threonine—tRNA ligase regulon
Species: Escherichia coli K-12 MG1655
Database: RegulonDB 14.5
Regulator type: regulator
Targets: 1 genes (0 activated, 1 repressed, 0 both)
Sequences: binding site in capitals, flanks in lower case

Regulated transcription units and genes:
- thrS: thrS, threonine—tRNA ligase
    repressor, site tgtgtacctgATTGCGAACCAATTTAGCATTTGTTGGCTAGATGGTTTCGCAATGAACTGTTAATAAACAAATTTTTCTTTGTATGTGATCTTTCGTGTGGGTCACCACTGCAAAtaaggatata at -65.0 from the first gene; strong evidence (site mutation; inferred from mutant phenotype; inferred from direct assay). PMID 2207165, 3054873, 3072027, 3072248, 3086882, 3930755, 6325425, 7563089
